One subsystem of rhto, a genome-scale metabolic model of Rhodotorula toruloides: 25 reactions and 26 genes.

reaction | equation | compartment | EC | gene rule | PMID
acetyl-CoA C-acetyltransferase | 2 acetyl-CoA → acetoacetyl-CoA + CoA | cytoplasm | 2.3.1.9 | RHTO_00476 or RHTO_02048 or RHTO_02848 or RHTO_07118 | -
acetyl-CoA C-acetyltransferase | 2 acetyl-CoA → acetoacetyl-CoA + CoA | mitochondrion | 2.3.1.9 | RHTO_00476 or RHTO_02048 or RHTO_02848 or RHTO_07118 | -
aldehyde dehydrogenase (acetylaldehyde, NAD) | acetaldehyde + H2O + NAD → acetate + 2 H+ + NADH | mitochondrion | 1.2.1.5 | RHTO_02062 or RHTO_04310 or RHTO_04425 or RHTO_05838 | -
aldehyde dehydrogenase (acetylaldehyde, NADP) | acetaldehyde + H2O + NADP(+) → acetate + 2 H+ + NADPH | mitochondrion | 1.2.1.5 | RHTO_02062 or RHTO_04310 or RHTO_04425 or RHTO_05838 | -
aldehyde dehydrogenase (indole-3-acetaldehyde, NAD) | H2O + indol-3-ylacetaldehyde + NAD → 2 H+ + indole-3-acetate + NADH | mitochondrion | 1.2.1.5 | RHTO_02062 or RHTO_04310 or RHTO_04425 or RHTO_05838 | -
aldehyde dehydrogenase (indole-3-acetaldehyde, NADP) | H2O + indol-3-ylacetaldehyde + NADP(+) → 2 H+ + indole-3-acetate + NADPH | mitochondrion | 1.2.1.5 | RHTO_02062 or RHTO_04310 or RHTO_04425 or RHTO_05838 | -
Aminobutyraldehyde dehydrogenase | 4-aminobutanal + H2O + NAD → gamma-aminobutyrate + 2 H+ + NADH | mitochondrion | 1.2.1.5 | RHTO_02062 or RHTO_04310 or RHTO_04425 or RHTO_05838 | -
catalase | 2 hydrogen peroxide → 2 H2O + oxygen | cytoplasm | 1.11.1.6 | RHTO_01370 | -
catalase | 2 hydrogen peroxide → 2 H2O + oxygen | peroxisome | 1.11.1.6 | RHTO_01370 or RHTO_02929 | -
kynureninase | H2O + L-kynurenine → anthranilate + H+ + L-alanine | cytoplasm | 3.7.1.3 | RHTO_02095 | -
kynurenine aminotransferase | L-kynurenine + pyruvate ⇌ L-alanine + kynurenic acid | cytoplasm | 2.6.1.7 | RHTO_07353 | -
kynurenine 3-monooxygenase | H+ + L-kynurenine + NADPH + oxygen → 3-hydroxy-L-kynurenine + H2O + NADP(+) | cytoplasm | 1.14.13.9 | RHTO_04218 | -
3-hydroxy-L-kynurenine hydrolase | 3-hydroxy-L-kynurenine + H2O → 3-hydroxyanthranilate + L-alanine | cytoplasm | 3.7.1.3 | RHTO_02095 | -
3-hydroxyanthranilate 3,4-dioxygenase | 3-hydroxyanthranilate + oxygen → 2-amino-3-carboxymuconate-6-semialdehyde + H+ | cytoplasm | 1.13.11.6 | RHTO_04617 | -
aldehyde dehydrogenase (acetaldehyde, NADP) | acetaldehyde + H2O + NADP(+) → acetate + 2 H+ + NADPH | cytoplasm | 1.2.1.4 | RHTO_04310 or RHTO_04425 or RHTO_05838 | -
aldehyde dehydrogenase (indole-3-acetaldehyde, NADP) | H2O + indol-3-ylacetaldehyde + NADP(+) → 2 H+ + indole-3-acetate + NADPH | cytoplasm | 1.2.1.4 | RHTO_04310 or RHTO_04425 or RHTO_05838 | -
L-tryptophan:oxygen 2,3-oxidoreductase (decyclizing) | L-tryptophan + oxygen → N-formyl-L-kynurenine | cytoplasm | 1.13.11.52 | RHTO_07381 | -
phytoceramidase | cerotic acid + phytosphingosine → ceramide-2 (C26) | endoplasmic reticulum | 1.14.14.- | RHTO_00381 | -
2-aminoadipate transaminase | 2-oxoadipic acid + L-glutamate ⇌ 2-oxoglutarate + L-2-aminoadipate | cytoplasm | 2.6.1.39, 2.6.1.57, 2.6.1.7 | RHTO_07353 | -
phenylalanine transaminase | 2-oxoglutarate + L-phenylalanine ⇌ keto-phenylpyruvate + L-glutamate | cytoplasm | 2.6.1.39, 2.6.1.57 | RHTO_00143 or RHTO_01136 or RHTO_07034 | -
tyrosine transaminase | 3-(4-hydroxyphenyl)pyruvate + L-glutamate ⇌ 2-oxoglutarate + L-tyrosine | cytoplasm | 2.6.1.39, 2.6.1.57 | RHTO_00143 or RHTO_01136 or RHTO_07034 | -
tryptophan transaminase | 2-oxoglutarate + L-tryptophan → indole-3-pyruvate + L-glutamate | cytoplasm | 2.6.1.39, 2.6.1.57 | RHTO_00143 or RHTO_01136 or RHTO_07034 | -
glycine-cleavage complex (lipoamide) | dihydrolipoamide + NAD → H+ + lipoamide + NADH | mitochondrion | 1.2.4.2, 1.4.4.2, 1.8.1.4, 2.1.2.10, 2.3.1.61 | (RHTO_02312 and RHTO_07893 and RHTO_04225) or (RHTO_02312 and RHTO_07893 and RHTO_07860) or (RHTO_02808 and RHTO_01709 and RHTO_07893 and RHTO_06925) or RHTO_07860 | -
oxoglutarate dehydrogenase (lipoamide) | 2-oxoglutarate + H+ + lipoamide → CO2 + S(8)-succinyldihydrolipoamide | mitochondrion | 1.2.4.2, 1.8.1.4, 2.3.1.61 | (RHTO_02312 and RHTO_07893 and RHTO_04225) or (RHTO_02312 and RHTO_07893 and RHTO_07860) or RHTO_07860 | -
oxoglutarate dehydrogenase (dihydrolipoamide S-succinyltransferase) | CoA + S(8)-succinyldihydrolipoamide → dihydrolipoamide + succinyl-CoA | mitochondrion | 1.2.4.2, 1.8.1.4, 2.3.1.61 | (RHTO_02312 and RHTO_07893 and RHTO_04225) or (RHTO_02312 and RHTO_07893 and RHTO_07860) or RHTO_07860 | -

Subsystem: Tryptophan metabolism